Nateglinide
Homo sapiens, Comparative Toxicogenomics Database, MeSH D000077715

Nateglinide results in increased secretion of protein:
- INS (PMID 16403453)

Interactions in context:
- ABCC4 protein binds to Nateglinide (PMID 17939016)
- CYP2C9 protein affects the metabolism of Nateglinide (PMID 18159128)
- Nateglinide inhibits the reaction [SLCO1B1 protein results in increased uptake of Atorvastatin] (PMID 23121773)
- Nateglinide inhibits the reaction [SLCO1B3 protein results in increased uptake of Atorvastatin] (PMID 23121773)
- Nateglinide inhibits the reaction [SLCO1B3 protein results in increased uptake of Sulfobromophthalein] (PMID 23121773)
- Nateglinide inhibits the reaction [SLCO2B1 protein results in increased uptake of Atorvastatin] (PMID 23121773)
- Nateglinide inhibits the reaction [SLCO2B1 protein results in increased uptake of Sulfobromophthalein] (PMID 23121773)

Effects on cell and tissue processes:
- Nateglinide results in increased apoptotic process, in Insulin-Secreting Cells, Cells, Cultured (PMID 15483097)
